# DNA polymerase delta subunit 3
KEGG ortholog K03504
Symbol: POLD3

[Pathways]
DNA replication (map03030)
Base excision repair (map03410)
Nucleotide excision repair (map03420)
Mismatch repair (map03430)
Homologous recombination (map03440)

[Diseases]
T-B+Severe combined immunodeficiency (H00091)

[Functional classification]
KEGG Orthology (KO) > Brite Hierarchies > Protein families: metabolism > Protein phosphatases and associated proteins
KEGG Orthology (KO) > Brite Hierarchies > Protein families: genetic information processing > DNA replication proteins
KEGG Orthology (KO) > Brite Hierarchies > Protein families: genetic information processing > DNA repair and recombination proteins
Protein phosphatases and associated proteins > Protein serine/threonine phosphatases > Phosphoprotein phosphatases (PPPs) > Protein phosphatase-1 > PP1-interacting proteins (PIPs)
DNA replication proteins > Eukaryotic type > DNA Replication Elongation Factors > DNA polymerase delta complex
DNA repair and recombination proteins > Eukaryotic type > SSBR (single strand breaks repair) > BER (base exicision repair) > Long Patch-BER factors > DNA polymerase delta complex
DNA repair and recombination proteins > Eukaryotic type > SSBR (single strand breaks repair) > MMR (mismatch excision repair) > DNA polymerase delta complex

[Genes in model organisms]
Homo sapiens (human): POLD3
Mus musculus (house mouse): Pold3
Drosophila melanogaster (fruit fly): PolD3
Caenorhabditis elegans (nematode): R04F11.3
Saccharomyces cerevisiae (budding yeast): POL32
Arabidopsis thaliana (thale cress): POLD3
Rattus norvegicus (rat): Pold3
Danio rerio (zebrafish): pold3
Schizosaccharomyces pombe (fission yeast): cdc27
Oryza sativa japonica (Japanese rice): 4327080

[References]
Li H et al. Functional roles of p12, the fourth subunit of human DNA polymerase delta. J Biol Chem 281:14748-55 (2006) PMID:16510448 [H.sapiens]
